MNXR164015: alcohol O-acetyltransferase

Reaction: butyl butanoate (MNXM100499) + CoA (MNXM727276) = butanoyl-CoA (MNXM1104300) + butan-1-ol (MNXM3230)
Mass and charge balanced.
Compounds:
- butyl butanoate (MNXM100499; chebi:87429), C8H16O2, charge 0, SMILES CCCCOC(=O)CCC
- CoA (MNXM727276; chebi:57287), C21H32N7O16P3S, charge -4, SMILES CC(C)(COP(=O)([O-])OP(=O)([O-])OC[C@H]1O[C@@H](N2C=NC3=C2N=CN=C3N)[C@H](O)[C@@H]1OP(=O)([O-])[O-])[C@@H](O)C(=O)NCCC(=O)NCCS
- butanoyl-CoA (MNXM1104300; chebi:57371), C25H38N7O17P3S, charge -4, SMILES CCCC(=O)SCCNC(=O)CCNC(=O)[C@H](O)C(C)(C)COP(=O)([O-])OP(=O)([O-])OC[C@H]1O[C@@H](N2C=NC3=C2N=CN=C3N)[C@H](O)[C@@H]1OP(=O)([O-])[O-]
- butan-1-ol (MNXM3230; chebi:28885), C4H10O, charge 0, SMILES CCCCO
EC numbers: 2.3.1.84 (alcohol O-acetyltransferase)

The same reaction in each source database:
- MetaCyc RXN-18672: butanoyl-CoA + butan-1-ol => butyl butanoate + coenzyme A
- Rhea 65400: butan-1-ol + butanoyl-CoA = butyl butanoate + CoA
- ModelSEED rxn44915: Butyryl-CoA + n-Butanol = CoA + butyl butanoate
